Hierarchy: Risk Category of Japanese OTC Drugs (part 3 of 3)
KEGG BRITE hierarchy br08312

Third-class OTC drugs:
    D06465 Chlorophyllin copper complex sodium (USP)
    D11518 Potassium copper chlorophyllin
  Tocopherol
    D02332 Tocopherol (JP19)
    C02477 alpha-Tocopherol
  Tocopherol calcium succinate
    D01406 Tocopherol calcium succinate (JP19)
  Tocopherol acetate
    D01735 Tocopherol acetate (JP19)
  Domiphen bromide
    D01588 Domiphen bromide (JAN/USAN/INN)
  Tranexamic acid
    D01136 Tranexamic acid (JP19/USP/INN)
  Triclocarban
    D06223 Triclocarban (USP/INN)
  Trichlorocarbanilide
  L-Tryptophan
    D00020 Tryptophan (USP/INN)
  Tribromophenyl caproate
  L-Threonine
    D00041 Threonine (USP)
  Tretinoin tocoferil
    D01516 Tretinoin tocoferil (JAN)
  Nagarse; Bacillus subtilis protease
  Natto bacillus
  Nicotinic acid
    D00049 Niacin (USP)
  Nicotinamide
    D00036 Niacinamide (USP)
  Benzyl nicotinate
    D01419 Benzyl nicotinate (JAN)
  Lactic acid
    D00111 Lactic acid (JP19/USP)
  Zinc lactate
    C17389 Zinc lactate
  Calcium lactate
    D00936 Calcium lactate (USP)
  Spore forming lactic acid bacteria
    D04352 Spore forming lactic acid bacteria
  Newlase
  Urea
    D00023 Urea (JP19/USP)
  Selenium sulfide
    D05815 Selenium sulfide (USP)
  Neostigmine
    D08261 Neostigmine (BAN)
    D00998 Neostigmine methylsulfate (JP19/USP)
  Noscapine
    D01036 Noscapine (JP19/USP/INN)
    D02172 Noscapine hydrochloride hydrate (JP19)
  Nonanoic acid vanillylamide
    D08282 Nonivamide (INN)
  White ointment
    D05239 Ointment, white (USP)
  White soft sugar
    D00025 Sucrose (JP19/NF)
  Platinum
  Palladium
  diethylaminoethyl p-butylaminobenzoate hydrochloride
    D01967 p-Butylaminobenzoyldiethylaminoethyl hydrochloride (USAN)
  L-Valine
    D00039 Valine (USP)
  Pancreatin
    D03322 Pancreatin (JP19/USP)
  Pantethine
    D01234 Pantethine (JP19)
  Panthenol
    D00193 Dexpanthenol (USP/INN)
    D03726 Panthenol (USP/INN)
  Pantothenyl ethylether
    D01694 Pantothenyl ethylether (JAN)
  Pantothenic acid
    D07413 Pantothenic acid (BAN)
    D01082 Calcium pantothenate (JP19/USP/INN)
    D03300 Calcium pantothenate, racemic (USP)
    D11519 Sodium pantothenate
  Panprosin
  Hyaluronic acid
    D08043 Hyaluronic acid (BAN)
    D03354 Hyaluronate sodium (USAN)
  Biotamylase
  Biodiastase; Aspergillus oryzae digestive enzyme
    D08705 Digestive enzyme derived from aspergillus
  Biodiasmin
    D04349 Lactomin (JAN)
  Biotin
    D00029 Biotin (JP19/USP/INN)
  Bionattomin; Bacillus subtilis digestive enzyme
  Biolactis
    D04351 Lactobacillus casei
  Bisibuthiamine
    D01319 Bisibuthiamine (JAN)
  Bisthiamine
  L-Histidine
    D00032 Histidine (USP/INN)
    D02072 L-Histidine hydrochloride hydrate (JP19)
  Bisbentiamine
    D01284 Bisbentiamine (JAN/INN)
  Vitamin A oil
    D00069 Vitamin A oil (JP19)
  Bithionol
    D00802 Bithionol (JAN/INN)
  Pityrol
  Hydroxyethyl cellulose
    D04474 Hydroxyethyl cellulose (JP19/NF)
  Hydroxypropylcellulose
    D04478 Hydroxypropyl cellulose (USP)
  Hydroxypropylmethyl cellulose
    D04481 Hypromellose (JP19/USP/INN)
  Hinokitiol
    D04876 Hinokitiol
  Bifidobacterium
    D04346 Bifidobacterium
  Pargyline
    D00006 Pyridoxal phosphate hydrate (JP19)
  Pyridoxine hydrochloride
    D08454 Pyridoxine (INN)
    C00250 Pyridoxal
    C00534 Pyridoxamine
    D02179 Pyridoxine hydrochloride (JP19/USP)
  Pyridoxine palmitate
  Pyr methylphenol
  Pyroxylin
    D03586 Pyroxylin (JP19/USP/INN)
  Hylodase
  Phytin
    C01204 Phytic acid
    D05469 Phytate persodium (USAN)
    D05470 Phytate sodium (USAN)
  Streptococcus faecalis
  L-Phenylalanine
    D00021 Phenylalanine (USP/INN)
  Phenyliodoundecynoate
    D01595 Phenyliodoundecynoate (JAN)
  Diethyl phthalate
    D03804 Diethyl phthalate (NF)
  Sodium fluoride
    D00943 Sodium fluoride (JAN/USP)
  Wine
    D04961 Wine (JP19)
  Glucose
    D00009 Glucose (JP19)
  Flavin adenine dinucleotide
    D00005 Flavin adenine dinucleotide (JAN)
    D02011 Flavin adenine dinucleotide sodium (JP19)
  Fursultiamine
    D03319 Fursultiamine (JAN/INN)
    D03321 Fursultiamine hydrochloride (JP19)
  Prozyme
  Prosultiamine
    D03286 Prosultiamine (JAN/INN)
  Protamylase
  Protease
  Bromelain
    D03162 Bromelains (USAN/INN)
  Hespitan
  Hesperidin
    D01038 Hesperidin (JAN)
  Betaine
    D07523 Betaine (JAN)
    D03103 Betaine hydrochloride (USP)
  Hepronicate
    D01882 Hepronicate (JAN/INN)
  Coptis rhizome
    C00757 Berberine
    D01250 Berberine chloride hydrate (JP19)
    D03258 Berberine tannate (JP19)
    D03293 Berberine sulfate hydrate (JAN)
  Benzalkonium chloride
    D00857 Benzalkonium chloride (JP19/NF/INN)
  Benzyl alcohol
    D00077 Benzyl alcohol (JP19/NF/INN)
  Benzethonium chloride
    D01140 Benzethonium chloride (JP19/USP/INN)
  Benzoylthiamine disulphide
  Benfotiamine
    D01255 Benfotiamine (JAN/INN)
  Boric acid
    D01089 Boric acid (JP19/NF)
    D03243 Sodium borate (JP19/NF)
  Phosphorylcholine
    C00588 Choline phosphate
  Povidone-Iodine
    D00863 Povidone-iodine (JP19/USP)
  Polyenephosphatidyl choline
    D04267 Polyenephosphatidyl choline (JAN)
  Polipase
  Polyvinyl alcohol
    D02320 Polyvinyl alcohol (USP)
  Polyvinylpyrrolidone
    D02295 Povidone (JP19/USP/INN)
  Polybutene
    C17390 Polybutene
  Borneol
    C01765 (+)-Borneol
  Macrogol ointment
    D06418 Macrogol ointment (JP19)
  Mamitase
  Water
    D00001 Water (JP19/USP)
  Mecobalamin
    D03246 Mecobalamin (JP19/USAN)
  Methanol denatured alcohol
  Methionine
    D04983 Racemethionine (USAN)
    D00019 Methionine (USP)
  Mthyl isopropylphenol
  Methylcellulose
    D04996 Methylcellulose (JP19/USP/INN)
  Methyl hesperidin
    C17393 Methyl hesperidin
  Methylmethionine sulfonium chloride
    D00177 Methylmethionine sulfonium chloride (JAN)
  Methylrosanilinium chloride
    D01046 Gentian violet (USP)
  Methylthymol tannin
  Methylene blue
    D02312 Methylene blue (USP)
  Menthol
    D04918 Menthol (USP)
    D00064 l-Menthol (JP19)
    D04849 dl-Menthol (JP19)
  Menfegol
    D01746 Menfegol (JAN/INN)
  Pine tar
    D04807 Pine tar (JAN)
  Sodium monofluorophosphate
    D05864 Sodium monofluorophosphate (USP)
  Morusin
    C10106 Morusin
  Organic sulfur containing compound
  Ubidecarenone
    D01065 Ubidecarenone (JP19/INN)
  Potassium iodide
    D01016 Potassium iodide (JP19/USP)
  Folic acid
    D00070 Folic acid (JP19/USP/INN)
  Iodine
    D00108 Iodine (JP19/USP)
  Yolk lecithin
    D04682 Lecithin (NF)
  Iodine tincture
    D04723 Iodine tincture (JP19)
  Lauryl aminoethyl glycine
  Lauromacrogol
    D06451 Lauromacrogol (JP19)
  Clostridium butyricum
    D04347 Clostridium butyricum
  Lactomin
    D04349 Lactomin (JAN)
  Lacbon
    D04352 Spore forming lactic acid bacteria
  Lacb
    D04345 Antibiotics-resistant lactic acid bacteriae
    D04346 Bifidobacterium
  Licocymin
  Licorex
  Lysine
    D02304 Lysine (USAN/INN)
    D02279 Lysine hydrochloride (USP)
    D06469 Lysine hydrochloride
  Lysozyme hydrochloride
    D03332 Lysozyme hydrochloride (JP19)
  Linoleate
    C01595 Linoleate
  Lipase
  Riboflavin
    D00050 Riboflavin (JP19/USP/INN)
  Riboflavin butyrate
    D01913 Riboflavin butyrate (JP19)
  Riboflavin sodium phosphate
    C00061 FMN
    D01622 Riboflavin sodium phosphate (JP19)
  Calcium sulfide
    C17392 Calcium sulfide
  Zinc sulfate
    D06371 Zinc sulfate (USP)
  Aluminum potassium sulfate hydrate
    D01724 Alum, potassium (USP)
  Sodium sulfate S 35
    D05878 Sodium sulfate S 35 (USAN)
  Magnesium sulfate hydrate
    D01108 Magnesium sulfate (USP)
  Malic acid
    D04843 Malic acid (NF)
  Dibasic calcium phosphate
    D00937 Calcium phosphate, dihydrate, dibasic (USP)
    D03302 Anhydrous diabasic calcium phosphate (JP19)
    D06437 Anhydrous dibasic calcium phosphate (JP19)
  Sodium phosphate, dibasic
    D05869 Sodium phosphate, dibasic (USP)
  Potassium phosphate, monobasic
    D02050 Potassium phosphate, monobasic (JAN/NF)
  Sodium dihydrogen phosphate
  Phospholipid
    C00865 Phospholipid
  Rutin
    D08499 Rutoside (INN)
  Lecithin
    D04682 Lecithin (NF)
  Vitamin A
    D06543 Vitamin A (USP)
  Retinol acetate
    D01621 Retinol acetate (JP19)
  Retinol palmitate
    D00164 Retinol palmitate (JP19)
  L-Leucine
    D00030 Leucine (USP)
  Scopolia extract
    D04062 Scopolia extract (JP19)
  Scopolia extract and tannic acid suppositories
    D04709 Scopolia extract and tannic acid (JP19)
  Vaseline
    D05304 Petrolatum, white (USP)
    D05331 Petrolatum (USP)
    D05332 Hydrophilic petrolatum (JP19)
Crude drugs
  Red cashew
    D06697 Polygonum root (JP19)
  Red pine needle
  Red mamushi (pit viper)
  Mallotus bark
    D04417 Mallotus bark (JP19)
  Donkey glue
    D06892 Donkey glue (Non-JPS)
  Azuki bean
    D09452 Vigna angularis seed
  Gambir
    D06679 Gambir (JP19)
  Anise fruit
  Sweet hydrangea leaf
    D06680 Sweet hydrangea leaf (JP19)
  Linseed oil
    D12016 Linum usitatissimum seed
  Arnica
    D12025 Arnica
  Aloe
    D06681 Aloe (JP19/USP)
  Millet
    D12030 Foxtail millet seed
  Apricot
  Benzoin
    D03091 Benzoin (JP19/USP)
  Taxus cuspidata (Japanese yew)
    D12024 Japanese yew
  Sichuan-pepper
    D09163 Sichuan-pepper
  Sichuan-pepper fruit
    D09163 Sichuan-pepper
  Clematis root
    D06694 Clematis root (JP19)
  Artemisia capillaris
    D06682 Artemisia capillaris flower (JP19)
  Artemisia capillaris flower
    D06682 Artemisia capillaris flower (JP19)
  Epimedium herb
    D06808 Epimedium herb (JP19)
  Fennel
    D06683 Fennel (JP19)
  Fennel oil
    D04154 Fennel oil (JP19/NF)
  Termeric
    D06695 Termeric (JP19)
  Lindera umbellata radix
  Sepia esculenta Hoyle
    D09524 Cuttlefish oracle bones
  Eel
  Prunus mume fruit
    D09233 Processed mume (Non-JPS)
  Lindera root
    D06696 Lindera root (JP19)
  Bearberry leaf
    D06684 Bearberry leaf (JP19)
    D06809 Uva ursi fluidextract (JP19)
  Rose fruit
    D06685 Rose fruit (JP19)
  Lathyrus palustris
  Corydalis tuber
    D06686 Corydalis tuber (JP19)
  Isodon herb
    D09220 Isodon herb (Non-JPS)
  Astragalus root
    D06687 Astragalus root (JP19)
  Scutellaria root
    D06688 Scutellaria root (JP19)
  Polygonatum rhizome
    D06810 Polygonatum rhizome (JP19)
  Phellodendron bark
    D06689 Phellodendron bark (JP19)
  Pruni jamasakura cortex
    D06893 Cherry bark (JP19)
  Coptis rhizome
    D00092 Coptis rhizome (JP19)
  Olive oil
    D03311 Olive oil (JP19/NF)
  Orange oil
    D05186 Orange oil (JP19/NF)
  Polygala root
    D06690 Polygala root (JP19)
  Sophora japonica flower
    D09255 Sophora japoinca flower (Non-JPS)
  Male seal sex organ
    D09164 Male seal sex organ
  Brassica seed
    D09223 Brassica juncea seed
    D09223 Brassica juncea seed
    D09223 Brassica juncea seed
  Sargassum herb
    D09234 Sargassum herb
  Hippocampus
    D09165 Hippocampus
  Allium chinense bulb
    D10764 Allium chinense bulb (Non-JPS)
  Artemisiae folium
    D06894 Artemisia leaf (JP19)
  Kaolin
    D03244 Kaolin (JP19/USP)
  Persimmon leaf
  Processed garlic
    D12020 Garlic
  Prunella spike
    D06691 Prunella spike (JP19)
  Myrobalan fruit
    D09139 Myrobalan fruit (Non-JPS)
  Polygonum root
    D06697 Polygonum root (JP19)
  Zedoary
    D06692 Zedoary (JP19)
  Cascara sagrada
    D04396 Cascara sagrada (USP)
  Patchouli
    D09125 Pogostemon herb (JP19)
  Pueraria root
    D06693 Pueraria root (JP19)
  Talcum crystallinum
    D06895 Aluminum silicate hydrate with silicon dioxide (JP19)
  Japanese valerian
    D06699 Japanese valerian (JP19)
  Chamomile
    D09212 German chamomile flower (Non-JPS)
  Magnolia bark
    D06720 Magnolia bark (JP19)
  Chinese angelica root
    D09210 Chinese angelica root
  Chinese cnidium rhizome
    D09211 Chinese cnidium rhizome
  Guarana
    D12031 Guarana
  Trichosanthes root
    D06701 Trichosanthes root (JP19)
  Carrot oil
  Trichosanthis semen
    D06896 Trichosanthes seed (Non-JPS)
  Salix gilgiana (Japanese willow)
  Processed ginger
    D06702 Processed ginger (JP19)
  Sweet potato
  Glycyrrhiza
    D04365 Glycyrrhiza (JP19)
  Liver extract
  Liver hydrolysate
    D04994 Liver hydrolysate
  Agar
    D01032 Agar (JP19/NF)
  Kanbaiko rice flour
  Citrus peel
  Sinomenium stem
    D06785 Sinomenium stem (JP19)
  Cod liver oil
    D03578 Cod liver oil (JP19/USP)
  Platycodon root
    D06703 Platycodon root (JP19)
  Chrysanthemum flower
    D06704 Chrysanthemum flower (JP19)
  Immature citrus fruit
    D06706 Immature orange (JP19)
  Catalpa fruit
    D06705 Catalpa fruit (JP19)
  Immature orange
    D06706 Immature orange (JP19)
  Citrus peel
    D06897 Citrus peel (Non-JPS)
  Turtle shell
    D09123 Turtle shell
  Cow horn
  Cow bone
  Milk protein hydrolysate
  Termeric
    D06695 Termeric (JP19)
  Notopterygium rhizome
    D06707 Notopterygium rhizome (JP19)
  Thick liver oil
  Apricot kernel
    D06708 Apricot kernel (JP19)
    D04331 Apricot kernel water (JP19)
  Polygonatum rhizome
    D09256 Polygonati odorati rhizoma
  Lonicera flower
    D09140 Lonicera flower (Non-JPS)
  Gold leaf
  Lycium fruit
    D06709 Lycium fruit (JP19)
  Lycium leaf
    D09221 Lycium leaf (Non-JPS)
  Sophora root
    D06710 Sophora root (JP19)
  Amomum
  Sasa veitchii
  Melia bark
    D09126 Melia bark
  Soy bean
    D12032 Soy bean
  Chlorella
  Schizonepeta spike
    D06711 Schizonepeta spike (JP19)
  Schizonepeta spike
    D06711 Schizonepeta spike (JP19)
  Gallus liver
    D12033 Chicken liver
  Cinnamon twig
    D10232 Cinnamon twig (Non-JPS)
  Cinnamon bark
    D06712 Cinnamon bark (JP19)
  Cinnamon oil
    D06713 Cinnamon oil (JP19)
  Cassia seed
    D06714 Cassia seed (JP19)
  Pharbitis seed
    D06715 Pharbitis seed (JP19)
  Pharbitis seed fat
  Scrophularia root
    D09127 Scrophularia root (Non-JPS)
  Gentian
    D06716 Gentian (JP19)
  Geranium herb
    D04360 Geranium herb (JP19)
  Genmai (brown rice)
  Malted brown rice
  Koi (saccharum granorum)
    D06899 Koi (JP19)
  Citron
    D09128 Citron
  Safflower
    D06717 Safflower (JP19)
  Gecko
    D09129 Gecko
  Safflower oil
  Testis extract
  Male canine sex organ
    D12026 Canis male sex organ
  Red ginseng
    D06718 Red ginseng (JP19)
  Hot spring mud
  Cyperus rhizome
    D06719 Cyperus rhizome (JP19)
  Oryzae semen
    D06900 Brown rice (JP19)
  Magnolia bark
    D06720 Magnolia bark (JP19)
  Oriental bezoar
    D06721 Oriental bezoar (JP19)
  Acanthopanax
    D06815 Eleutherococcus senticosus rhizome (JP19)
    D09279 Acanthopanax gracilistylus root bark
  Dark male donkey sex organ
    D12023 Dark male donkey sex organ
  Cowberry leaf
    D09235 Cowberry leaf
  Achyranthes root
    D06722 Achyranthes root (JP19)
  Evodia fruit
    D00173 Evodia fruit (JP19)
  Pepper
    D09236 Pepper
    D09236 Pepper
  Coriander seed
    D09131 Coriandrum sativum fruit
  Walnut shell
  Walnut
    D09132 Walnut
  Gallnut
    D09133 Gallnut
  Amber
  Burdock fruit
    D06723 Burdock fruit (JP19)
  Sesami semen
    D06901 Sesame (JP19)
  Sesami oil
    D03314 Sesame oil (JP19/NF)
  Schisandra fruit
    D06724 Schisandra fruit (JP19)
  Trogopterus feces
    D09134 Trogopterus feces
  Fenugreek seed
    D09135 Fenugreek seed
  Calumba
    D06725 Calumba (JP19)
  Condurango
    D04383 Condurango fluidextract (JP19)
    D06726 Condurango (JP19)
  Rhinoceros bicornis horn
    D09237 Rhinoceros bicornis horn
    D09237 Rhinoceros bicornis horn
  Bupleurum root
    D06727 Bupleurum root (JP19)
  Asiasarum root
    D06728 Asiasarum root (JP19)
  Theae folium
    D06903 Green tea leaf (Non-JPS)
  Saffron
    D01030 Saffron (JP19)
  Cynomorium herb
    D09136 Cynomorium herb
  Rice jelly
  Toddalia asiatica
  Smilax rhizome
    D06730 Smilax rhizome (JP19)
  Crataegi fructus
    D06904 Crataegus fruit (JP19)
  Gardenia fruit
    D06731 Gardenia fruit (JP19)
  Cornus fruit
    D06732 Cornus fruit (JP19)
  Zanthoxylum fruit
    D06733 Zanthoxylum fruit (JP19)
  Physalis alkekengi (Chinese lantern) root
  Jujube seed
    D06734 Jujube seed (JP19)
  Kaempferia galanga rhizome
    D09257 Kaempferia galanga rhizome
  Dioscorea rhizome
    D06735 Dioscorea rhizome (JP19)
  Sparganium rhizome
    D09137 Sparganium tuber
  Rehmannia root
    D06736 Rehmannia root (JP19)
  Aster root
    D09138 Aster root (Non-JPS)
  Quisqualis fruit
    D09141 Quisqualis fruit
  Lycium bark
    D06737 Lycium bark (JP19)
  Lithospermum root
    D04705 Lithospermum root (JP19)
  Magnetite
    D09142 Magnetite
  Perilla frutescens
    D06755 Perilla herb (JP19)
    D09447 Perilla fruit (Non-JPS)
  Perilla frutescens seed
    D09447 Perilla fruit (Non-JPS)
  Perilla frutescens leaf
    D06755 Perilla herb (JP19)
  Lithospermum root
  Tribulus fruit
    D06738 Tribulus fruit (JP19)
  Persimmon calyx
    D07154 Persimmon calyx (Non-JPS)
  Civet
    D12027 Civet
    C17815 Civetol
  Roasted glycyrrhiza
    D04365 Glycyrrhiza (JP19)
  Peony root
    D06739 Peony root (JP19)
  Musk
    D09143 Musk
  Cnidium monnieri fruit
    D06740 Cnidium monnieri fruit (JP19)
  Adenophora root
    D09144 Adenophora root (Non-JPS)
  Plantago seed
    D05525 Plantago seed (JP19/USP)
  Plantago herb
    D04333 Plantago herb extract
    D06741 Plantago herb (JP19)
  Buffalo horn
  Chorionic villi hydrolysate
    D08823 Placenta extract
    D08252 Placenta hydrolysate
  Houttuynia herb
    D06742 Houttuynia herb (JP19)
  Amomum seed
    D06743 Amomum seed (JP19)
  Trachycarpus fortunei fruit
  Trachycarpus fortunei leaf
    D09258 Trachycarpus fortunei leaf
  Ginger
    D06744 Ginger (JP19)
  Ginger oil
  Cardamon
    D03404 Cardamon (JP19)
  Cardamon oil
    D03403 Cardamom oil (NF)
  Camphor
    D06392 d-Camphor (JP19)
  Tritici semen
    D06902 Wheat (Non-JPS)
  Acorus calamus root
    D09151 Acorus gramineus rhizome (Non-JPS)
  Cimicifuga rhizome
    D06745 Cimicifuga rhizome (JP19)
  Hypericum herb
    D09224 Hypericum herb
  Xanthoxylum (Zanthoxylum)
    D06733 Zanthoxylum fruit (JP19)
    D09163 Sichuan-pepper
  Ligustrum lucidum fruit
    D11949 Ligustrum fruit (Non-JPS)
  Earthworm
    D09145 Earthworm (Non-JPS)
  Magnolia flower
    D06746 Magnolia flower (JP19)
  Medicated leaven
    D09146 Medicated leaven
  Gentiana macrophylla root
    D10233 Gentiana macrophylla root (Non-JPS)
  Agarwood
    D10234 Agarwood (Non-JPS)
  Pearl
    D09526 Pearl
  Heart extract
  Saussurea root
    D06795 Saussurea root (JP19)
  Citrullus lanatus (watermelon)
  Menyanthes trifoliata (bog-bean) leaf
  Sugi (Japanese cedar) leaf oil
  Prepared soybean
    D09149 Prepared soybean
  Charcoal
    D03251 Charcoal, activated (USP)
  Immature citrus unshiu peel
    D10235 Immature citrus unshiu peel (Non-JPS)
  Crataegus oxyacantha
    D12034 Hawthorn
  Rosskastanien
    D08738 Rosskastanien extract
  Zeolite
  Pyrrosia leaf
    D09150 Pyrrosia leaf
  Lycoris radiata (red spider lily)
  Sweetflag rhizome
    D09151 Acorus gramineus rhizome (Non-JPS)
  Haliotis shell
    D09260 Haliotis shell
  Gypsum
    D01728 Gypsum (JP19)
  Dendrobium
    D09152 Dendrobium
  Elder
    D09153 Elder
  Elder leaf
  Senega
    D06747 Senega (JP19)
  Cnidium rhizome
    D06748 Cnidium rhizome (JP19)
    D09211 Chinese cnidium rhizome
  Peucedani radix
    D06905 Peucedanum root (JP19)
  Nuphar rhizome
    D06749 Nuphar rhizome (JP19)
  Toad venom
    D06750 Toad venom (JP19)
  Cicadae slough
    D06906 Cicada slough (Non-JPS)
  Centaurium
  Curculigo rhizome
    D09194 Curculigo rhizome
  Toosendan fruit
    D10236 Melia fruit (Non-JPS)
  Viscum stem
    D09240 Viscum stem
  Atractylodes lancea rhizome
    D06752 Atractylodes lancea rhizome (JP19)
  Alpinia katsumadai seed
    D10767 Alpinia katumadai seed (Non-JPS)
  Allium leaf sheath
    D09250 Allium leaf sheath
  Mulberry bark
    D06753 Mulberry bark (JP19)
  Mantis egg case
    D09156 Mantidae mantis egg-case
  Dipsacus root
    D09222 Dipsacus asperoides root
  Sappan wood
    D06754 Sappan wood (JP19)
  Star anise
    D02945 Anise oil (NF)
    D09157 Star anise
  Rhubarb
    D06756 Rhubarb (JP19)
  Oriental shrimp
  Hematite
    D09225 Hematite
  Sprouted soybean
    D09242 Sprouted soybeans
  Jujube
    D06758 Jujube (JP19)
  Hydnocarpus anthelmintica
    D09432 Hydnocarpus anthelmintica seed
  Areca peel
    D09184 Areca pericarp (Non-JPS)
  Alisma rhizome
    D06759 Alisma rhizome (JP19)
  Thymus vulgaris
    D12035 Thyme
  Datura
    D12029 Thorn apple leaf
  Aralia cortex
    D09226 Aralia elata root bark (Non-JPS)
  Bile acid
  Salvia root
    D09158 Salvia miltiorrhiza root (JP19)
  Bambusae caulis
    D06907 Bamboo culm (Non-JPS)
  Panax rhizome
    D06760 Panax rhizome (JP19)
  Lophatherum gracile (grass bamboo)
    D09486 Lophatherum gracile herb
    D10768 Bamboo leaf (Non-JPS)
  Thyme oil
    D12036 Thyme oil
  Anemarrhena rhizome
    D06761 Anemarrhena rhizome (JP19)
  Passiflora incarnata
    D07573 Passiflora extact
  Thea sinensis leaf
    D06903 Green tea leaf (Non-JPS)
  Sanguisorba root
    D09159 Sanguisorbae radix
  Clove
    D03570 Clove (JP19)
  Clove oil
    D06823 Clove oil (JP19/NF)
  Uncaria hook
    D06762 Uncaria hook (JP19)
  Polyporus sclerotium
    D06763 Polyporus sclerotium (JP19)
  Citrus unshiu peel
    D06764 Citrus unshiu peel (JP19)
  Citrus unshiu peel
    D06764 Citrus unshiu peel (JP19)
  Dayflower
    D09160 Dayflower
  Scilla scilloides
    D09428 Scilla scilloides bulb
  Descurainia seed
    D09161 Descurainia seed
  Turpentine oil
  Bamboo tabasheer
    D09162 Agglomerative substance of Bamboo
  Arisaematis tuber
    D06908 Arisaema tuber (Non-JPS)
  Gastrodia tuber
    D06765 Gastrodia tuber (JP19)
  Asparagus tuber
    D06766 Asparagus tuber (JP19)
  Benincasa seed
    D06767 Benincasa seed (JP19)
  Capsicum
    D03374 Capsicum (JP19/USP)
    D06455 Capsicum tincture (JP19)
  Japanese angelica root
    D06768 Japanese angelica root (JP19)
  Codonopsis root
    D09166 Codonopsis root (JP19)
  Common rush
    D10237 Common rush (Non-JPS)
  Plant worm (vegetative wasp)
    D09168 Plant worm
  Peach kernel
    D06769 Peach kernel (JP19)
  Bitter orange peel
    D04388 Bitter orange peel (JP19)
  Spruce oil
  Bear bile
    D06797 Bear bile (JP19)
  Maize
  Swertia herb
    D04385 Swertia herb (JP19)
  Araliae cardatae rhizoma
    D06909 Aralia rhizome (JP19)
  Passiflora caerulea
    D07573 Passiflora extact
  Dodder seed
    D09169 Dodder seed
  Juniperus rigida (juniper) fruit
    D12037 Juniper oil
  Eucommia bark
    D06770 Eucommia bark (JP19)
  Soft shell turtle carapace
    D09520 Soft shell turtle carapace (Non-JPS)
  Inula root
    D09227 Inula root
  Lard
    D05301 Lard (JP19)
  Nandina fruit
    D09228 Nandina fruit (Non-JPS)
  Corn silk
    D09229 Corn silk
  Picrasma wood
    D06771 Picrasma wood (JP19)
  Cistanche stem
    D10521 Cistanche herb (JP19)
  Nutmeg
    D09244 Nutmeg (JP19)
  Nutmeg oil
    D12038 Nutmeg oil
  Boswellia gum substance
    D09245 Boswellia gum substance
  Leek
    D12039 Allium tuberosum leaf
  Ginseng
    D06772 Ginseng (JP19)
  Lonicera leaf and stem
    D06773 Lonicera leaf and stem (JP19)
  Garlic
    D12020 Garlic
  Pearlcalc
  Japanese apricot flower
    D12040 Prunus mume flower bud
    D12041 Chimonanthus praecox flower bud
  Patrinia villosa root
    D09278 Patrinia villosa root
  Hordei fructus germinatus
    D06910 Malt (JP19)
  Brassica hirta seed
    D09223 Brassica juncea seed
  Oriental arborvitae kernel
    D09170 Oriental arborvitae kernel
  Baijiu
  Ophiopogon tuber
    D06775 Ophiopogon tuber (JP19)
  Morinda root
    D09172 Morinda root
  Psoralea seed
    D09230 Psoralea seed
  Musa basjoo (banana) root
  Honey
    D06776 Honey (JP19)
  Peppermint
    D05431 Mentha herb (JP19)
  Oak
    D06912 Quercus bark (JP19)
  China root
  Peppermint crystal
  Mentha oil
    D06461 Mentha oil (JP19)
  Mentha leaf
  Passiflora
    D07573 Passiflora extact
  Adlay
    D10238 Coix fruit with involucre (Non-JPS)
  Glehnia root
    D06777 Glehnia root (JP19)
  Witch hazel
    D12042 Witch hazel
  Pinellia tuber
    D06778 Pinellia tuber (JP19)
  Mamushi (pit viper)
    D11950 Hampi (Non-JPS)
  Pan-liver extact
  Dioscorea rhizome
    D09174 Dioscorea hypoglauca, Dioscorea tokoro rhizome
  Water chestnut
    D09246 Water chestnut (Non-JPS)
  Indian long pepper fruit
    D09175 Indian long pepper fruit
  Castor oil
    D06462 Castor oil (JP19/USP)
  Stiff silkworm
    D09176 Stiff silkworm (Non-JPS)
  Lilium bulb
    D06911 Lilium bulb (JP19)
  Angelica dahurica root
    D06779 Angelica dahurica root (JP19)
  Atractylodes rhizome
    D06780 Atractylodes rhizome (JP19)
  Amomum kravanh seed
    D09247 Amomi rotundi fructus
  Sandalwood
    D09177 Sandalwood
  Ampelopsis root
    D09178 Ampelopsis root
  Loquat leaf
    D06781 Loquat leaf (JP19)
  Areca
    D06782 Areca (JP19)
  Raspberry
    D09179 Raspberry
  Loess
    D09563 Loess
  Poria sclerotium
    D06783 Poria sclerotium (JP19)
  Processed Aconite root
    D06784 Processed aconite root (JP19)
  Swine gastric wall hydrolysate
  Swine gastric wall degraded by pepsin
  Frangula bark
  Psyllium seed
    D12021 Psylla
  Psyllium testa
    D12021 Psylla
  Bearberry
    D06684 Bearberry leaf (JP19)
  Pectin
    D02316 Pectin (USP)
  Amyda carapace
    D09520 Soft shell turtle carapace (Non-JPS)
  Belladonna
    D03069 Belladonna (USP)
    D03223 Belladonna leaf (USP)
    D03224 Belladonna root (JP19)
  Peru balsam
  Bergamot oil
    D12043 Bergamot oil
  Dolichos seed
    D06813 Dolichos seed (JP19)
  Bentonite
  Sinomenium stem
    D06785 Sinomenium stem (JP19)
  Imperata rhizome
    D06786 Imperata rhizome (JP19)
  Sodium sulfate hydrate
    D01732 Anhydous sodium sulfate (JP19)
    D05877 Sodium sulfate (USP)
  Saposhnikovia root
    D06787 Saposhnikovia root (JP19)
  Typha pollen
    D09181 Typha pollen
  Quercus bark
    D06912 Quercus bark (JP19)
  Taraxacum root
    D09249 Taraxacum root
  Clove fruit
    D09193 Clove fruit
  Moutan bark
    D06788 Moutan bark (JP19)
  Hop strobile
    D10239 Hop strobile (Non-JPS)
  Potentilla
    D09475 Potentilla discolor herb
  Jojoba
  Nux vomica
    D04381 Nux vomica (JP19)
    D06494 Nux vomica tincture (JP19)
    D06873 Nux vomica extract (JP19)
  Oyster shell
    D06790 Oyster shell (JP19)
  Ephedra herb
    D06791 Ephedra herb (JP19)
  Digenea
    D06792 Digenea (JP19)
  Laminaria japonica (Makonbu)
  Hemp fruit
    D06793 Hemp fruit (JP19)
  Japanese red pine leaf
  Schisandra repanda
  Mamushi (pit viper) gallbladder
  Mamushi (pit viper) protein catabolite
  Malt extract
    D04960 Malt extract (JAN)
  Shrub chaste tree fruit
    D09191 Shrub chaste tree fruit (Non-JPS)
  Glutinous starch syrup
  Beeswax
    D04968 Yellow beewax (JP19)
    D04969 White beeswax (JP19)
  Muira Puama
  Oyster plant
  Melilot
    D04668 Melilot extract (Non-JPS)
  Hibiscus syriacus bark
    D09251 Hibiscus syriacus bark
  Akebia stem
    D06794 Akebia stem (JP19)
  Actinidia polygama gall
    D09252 Actinidia polygama gall
  Rhus succedanea (wax tree) wax
  Chaenomeles fruit
    D09192 Chaenomeles fruit (Non-JPS)
  Saussurea root
    D06795 Saussurea root (JP19)
  Myrrh
    D08948 Myrrh (USP)
  Peach leaf
  Blackberry lily root
    D09183 Blackberry lily root
  Exsiccated gypsum
    D06820 Exsiccated gypsum (JP19)
  Bitter cardamon
    D06796 Bitter cardamon (JP19)
  Leonuri herba
    D06913 Leonurus herb (JP19)
  Lamprey
  Jalapa
  Jalapa fat
  Eucalyptus oil
    D05327 Eucalyptus oil (JP19)
  Saxifraga stolonifera herb
    D09253 Saxifraga stolonifera herb
  Tremolite
    D09254 Tremolite
  Myrica rubra bark
    D09185 Myrica rubra bark (Non-JPS)
  Coix seed
    D06798 Coix seed (JP19)
  Lactosan
  Radium sand
  Latania (Latan palm)
  Yolk
    D10785 Dried egg yoak powder (Non-JPS)
  Yolk oil
  Longan arillus
    D06914 Longan aril (JP19)
  Prunus salicina radix cortex
    D10786 Plum bark (Non-JPS)
  Longgu
    D06799 Longgu (JP19)
  Japanese gentian
    D06800 Japanese gentian (JP19)
  Dryobalanops aromatica resin
    D09564 Dryobalanops aromatica resin
  Alpinia offcinarum rhizome
    D06801 Alpinia offcinarum rhizome (JP19)
  Saiga horn
    D09516 Saiga tatarica horn
  Lemon oil
    D04686 Lemon oil (NF)
  Forsythia fruit
    D04674 Forsythia fruit (JP19)
  Nelumbo stem
  Glechoma hederacea herb
    D09231 Glechoma hederacea herb
  Nelumbo seed
    D06803 Nelumbo seed (JP19)
  Rose oil
    D05764 Rose oil (NF)
  Royal jelly
    D09754 Royal jelly (JP19)
  Deer calcaneal tendon
  Deer velvet
    D11951 Antler velvet (Non-JPS)
  Cervus male sex organ
    D09232 Cervus male sex organ
  Cervus male sex organ
    D09232 Cervus male sex organ
  Rosin
    D06804 Rosin (JP19)
  Male donkey sex organ
  Deer horn
  Magnolia bark
    D06720 Magnolia bark (JP19)
  Valeriana rhizoma
    D09203 Valerian rhizome
      nglish translation by Kanehisa Laboratories
